 (BioModels BIOMD0000001086): Exchange and demand reactions
Organism: an unnamed organism
80 reactions.

Boundary reactions, cytosol, both ways: DNA; DNA 5-methylcytosine; Glycolaldehyde.
Boundary reactions, extracellular space, both ways: Acetate; Adenine; L-Arginine; Biotin; Cellobiose; L-Citrulline; CO2; L-Cysteine; Ethanol; D-Glucose; L-Glutamine; Glycine; Guanine; H+; H2O; L-Histidine; L-Isoleucine; L-Leucine; L-Lysine; Maltose; D-Mannose; L-Methionine; Nicotinate; Phosphate; (R)-Pantothenate; Riboflavin; Sucrose; Thiamin; Trehalose; Uracil; L-Valine; Lactose; N Acetyl D galactosamine; D-Fructose; Glycerol; Magnesium; Calcium; Manganese; Fe2+; Iron (Fe3+); Nicotinamide; Cadmium; Potassium; Sodium; Arbutin; Salicin; D-Galactose; N Ribosylnicotinamide; L Ornithine; Choline; Maltohexaose; Maltopentaose; Maltotetraose; Maltotriose; N-Acetyl-D-mannosamine; O2; N-Acetyl-D-glucosamine; D-Glucosamine; Stachyose; Raffinose; Maltoheptaose; L-Lactate; Formate; Arabinose; D-Xylose; D-Ribose; Melibiose; Allulose; Lyxose; Deoxyribose; Palatinose; Tagatose; Ammonium; hydrogen peroxide; L-Serine; Dihydroxyacetone.
Boundary reactions, cytosol, enters the system: Apoprotein.